Pathway figure: Ionizing Radiation-Induced GDF15 Promotes Angiogenesis in Human Glioblastoma Models by Promoting VEGFA Expression Through p-MAPK1/SP1 Signaling
Paper: Ionizing Radiation-Induced GDF15 Promotes Angiogenesis in Human Glioblastoma Models by Promoting VEGFA Expression Through p-MAPK1/SP1 Signaling. Hyejin Park, et al. Front Oncol. 2022;12:801230. PMC8913883, F8
Candidate Homo sapiens genes, from OCR of the figure and alias matching: GDF15, KDR, VEGFA, VEGFB, VEGFC, VEGFD, PGF, EPHB2, MAPK1, MAPK3, SP1, PSG1, DAND5

Caption: Role of GDF15 in ionizing radiation (IR)-induced angiogenesis in glioblastoma. Radiation upregulates GDF15 expression in the endothelial cells (ECs). EC-derived GDF15 activates the p-MAPK1/SP1 pathway in glioblastoma cells. SP1 stimulates the promoter activity of VEGF. The upregulated VEGF levels induce angiogenesis in glioblastoma through p-KDR on ECs.
